Organism: Homo sapiens
Category: Metabolite Pathway / Drug Action

## Description
Brompheniramine is a first-generation alkylamine H1-antihistamine. H1-antihistamines interfere with the agonist action of histamine at the H1 receptor and are administered to attenuate inflammatory process in order to treat conditions such as allergic rhinitis, allergic conjunctivitis, and urticaria. Reducing the activity of the NF-κB immune response transcription factor through the phospholipase C and the phosphatidylinositol (PIP2) signalling pathways also decreases antigen presentation and the expression of pro-inflammatory cytokines, cell adhesion molecules, and chemotactic factors. Furthermore, lowering calcium ion concentration leads to increased mast cell stability which reduces further histamine release. First-generation antihistamines readily cross the blood-brain barrier and cause sedation and other adverse central nervous system (CNS) effects (e.g. nervousness and insomnia). Second-generation antihistamines are more selective for H1-receptors of the peripheral nervous system (PNS) and do not cross the blood-brain barrier. Consequently, these newer drugs elicit fewer adverse drug reactions.

## Reactions and transport
1. Transport: Calcium [Endoplasmic Reticulum] => Calcium [Cytoplasm]; transporter: Inositol 1,4,5-trisphosphate receptor type 1 (ITPR1)
2. Histamine H1 receptor (Homo sapiens)_Gαq (Homo sapiens)_Guanosine diphosphate_Gβγ (Homo sapiens) (HRH1, GNAQ, GNB1, GNG2) => Histamine_Histamine H1 receptor (Homo sapiens) (HRH1) + Guanosine triphosphate_Gαq (Homo sapiens) (GNAQ) + Gβγ (GNB1, GNG2); in Cell Membrane
3. Water + phosphatidylinositol 4,5-bisphosphate => 1,2-diacyl-sn-glycerol + Inositol 1,4,5-trisphosphate; enzyme: 1-phosphatidylinositol 4,5-bisphosphate phosphodiesterase beta-1 (PLCB1); in Cell Membrane

## Regulation
[Guanosine triphosphate:Gαq] activates (+) Phospholipase C, beta 1
Histamine activates (+) [Histamine H1 receptor:Gαq:Guanosine diphosphate:Gβγ]
1,2-Diacyl-sn-glycerol activates (+) protein kinase C beta
Inositol 1,4,5-trisphosphate activates (+) Inositol 1,4,5-trisphosphate receptor type 1 (ITPR1)
protein kinase C beta activates (+) Nuclear factor NF-kappa-B p105 subunit (NFKB1)
Calcium activates (+) protein kinase C beta
Brompheniramine inhibits (-) [Histamine:Histamine H1 receptor]

## Linked pathways
Mast Cells Release Histamine via Histamine

## Proteins
Gβ (GNB1, P62873); Protein kinase C beta type (PRKCB, P05771); Inositol 1,4,5-trisphosphate receptor type 1 (ITPR1, Q14643); Guanine nucleotide-binding protein G(q) subunit alpha (GNAQ, P50148); 1-phosphatidylinositol 4,5-bisphosphate phosphodiesterase beta-1 (PLCB1, Q9NQ66); Gγ (GNG2, P59768); Nuclear factor NF-kappa-B p105 subunit (NFKB1, P19838); Histamine H1 receptor (HRH1, P35367)

## Metabolites
1,2-diacyl-sn-glycerol; Brompheniramine; Calcium; Guanosine diphosphate; Guanosine triphosphate; Histamine; Inositol 1,4,5-trisphosphate; Water; phosphatidylinositol 4,5-bisphosphate

## References
PMID 22035879, PMID 7913608, PMID 2174351, PMID 11118617, PMID 10760467, PMID 9628581, PMID 27108799, PMID 3095147, PMID 16710414, PMID 10833460, PMID 17974005

Pathway: Brompheniramine H1-Antihistamine Action (SMP0057579, PW058500)